Left side:
- an N-terminal L-alpha-aminoacyl-[protein]: GENERIC:10636; reactive part N-terminal L-alpha-amino-acid residue (CHEBI:78597)
- 3 x S-adenosyl-L-methionine [S-adenosyl-L-methionine zwitterion]: CHEBI:59789; formula C15H23N6O5S, charge 1; SMILES C[S+](CC[C@H]([NH3+])C(=O)[O-])C[C@H]1O[C@@H](n2cnc3c(N)ncnc32)[C@H](O)[C@@H]1O
Right side:
- an N-terminal trimethyl-L-alpha-aminoacyl-[protein]: GENERIC:16230; reactive part N-terminal trimethyl-alpha-amino-acid residue (CHEBI:146135)
- 3 x S-adenosyl-L-homocysteine [S-adenosyl-L-homocysteine zwitterion]: CHEBI:57856; formula C14H20N6O5S, charge 0; SMILES Nc1ncnc2c1ncn2[C@@H]1O[C@H](CSCC[C@H]([NH3+])C(=O)[O-])[C@@H](O)[C@H]1O
- 3 x H(+) [hydron]: CHEBI:15378; formula H, charge 1; SMILES [H+]
Reaction SMILES (left to right): *C(=O)[C@H](*)[NH3+].C[S+](CC[C@H]([NH3+])C(=O)[O-])C[C@H]1O[C@@H](N2C=NC3=C2N=CN=C3N)[C@H](O)[C@@H]1O.C[S+](CC[C@H]([NH3+])C(=O)[O-])C[C@H]1O[C@@H](N2C=NC3=C2N=CN=C3N)[C@H](O)[C@@H]1O.C[S+](CC[C@H]([NH3+])C(=O)[O-])C[C@H]1O[C@@H](N2C=NC3=C2N=CN=C3N)[C@H](O)[C@@H]1O>>*C(=O)[C@H](*)[N+](C)(C)C.NC1=NC=NC2=C1N=CN2[C@@H]1O[C@H](CSCC[C@H]([NH3+])C(=O)[O-])[C@@H](O)[C@H]1O.NC1=NC=NC2=C1N=CN2[C@@H]1O[C@H](CSCC[C@H]([NH3+])C(=O)[O-])[C@@H](O)[C@H]1O.NC1=NC=NC2=C1N=CN2[C@@H]1O[C@H](CSCC[C@H]([NH3+])C(=O)[O-])[C@@H](O)[C@H]1O.[H+].[H+].[H+]
Status: approved, chemically balanced.

Enzymes curated in Swiss-Prot (2 proteins, 2 organisms):
- Escherichia coli (strain K12): prmA, Ribosomal protein L11 methyltransferase (P0A8T1; curator inference; PMID:372746, PMID:7715456)
- Thermus thermophilus (strain ATCC 27634 / DSM 579 / HB8): prmA, Ribosomal protein L11 methyltransferase (Q84BQ9; curator inference; PMID:15317787)

Literature: PMID:18611379, PMID:15317787, PMID:7715456, PMID:372746

These participants make up RHEA:62916: an N-terminal L-alpha-aminoacyl-[protein] + 3 S-adenosyl-L-methionine = an N-terminal trimethyl-L-alpha-aminoacyl-[protein] + 3 S-adenosyl-L-homocysteine + 3 H(+)
